Curated chemical-gene interactions, Comparative Toxicogenomics Database
Organism: Homo sapiens

The compound results in increased expression of mRNA:
- ANXA10, S100P (PMID 32194361)
- CYP1A1 (PMID 25233012)

The compound results in decreased expression of mRNA:
- ARG1, CYP7A1, G6PC1 (PMID 32194361)

The compound results in increased expression of protein:
- CYP1A1, S100P (PMID 32194361)
- CYP3A4 (PMID 34273450)

The compound results in decreased activity of protein:
- CYP19A1 (PMID 15554355)
- CYP51A1 (PMID 16989930)

The compound results in decreased expression of protein:
- CYP2C19 (PMID 32194361)

The compound results in increased activity of protein:
- PPARD (PMID 20143881)

The compound results in decreased localization of protein:
- SOX17 (PMID 24154490)

Interactions in context:
- 2-methyl-2H-pyrazole-3-carboxylic acid (2-methyl-4-o-tolylazophenyl)amide inhibits the reaction [the compound results in increased expression of CYP1A1 mRNA] (PMID 25233012)
- [Amiodarone co-treated with Benzoic Acid co-treated with cyproconazole co-treated with the compound co-treated with enilconazole co-treated with prochloraz co-treated with propiconazole co-treated with tebuconazole] results in increased expression of CYP3A4 protein (PMID 34273450)

Effects on cell and tissue processes:
- the compound results in increased positive regulation of cell death, in Trophoblasts, Cells, Cultured (PMID 40434365)
- the compound results in decreased positive regulation of protein import into nucleus, in Pluripotent Stem Cells, Cells, Cultured (PMID 24154490)
- the compound affects regulation of steroid biosynthetic process, in Adrenal Cortex, Cell Line, Tumor (PMID 26781511)
- [Amiodarone co-treated with Benzoic Acid co-treated with cyproconazole co-treated with the compound co-treated with enilconazole co-treated with prochloraz co-treated with propiconazole co-treated with tebuconazole] affects triglyceride metabolic process, in Liver, Cell Line, Tumor (PMID 34273450)
- [[Amiodarone co-treated with Benzoic Acid co-treated with cyproconazole co-treated with the compound co-treated with enilconazole co-treated with prochloraz co-treated with propiconazole co-treated with tebuconazole] affects triglyceride metabolic process] which results in increased abundance of Triglycerides, in Liver, Cell Line, Tumor (PMID 34273450)
- the compound affects triglyceride metabolic process, in Liver, Cell Line, Tumor (PMID 32810590, 34273450)
- [the compound affects triglyceride metabolic process] which results in increased abundance of Triglycerides, in Liver, Cell Line, Tumor (PMID 32810590, 34273450)

Compound: flusilazole (MeSH C061365)
